POU5F1 (Homo sapiens): relations recorded in Comparative Toxicogenomics Database
Pathway Commons computed the links between genes from records about chemicals. Many just mean that two genes share a chemical or a treatment in the cited papers.

POU5F1 has its expression controlled by AHR [PMID 35687267]; BMP4 [PMID 34480604]; CTNNB1 [PMID 20074550]; DNMT1 [PMID 32268151]; DRD2 [PMID 27920206]; EGF [PMID 34480604]; EIF2AK2 [PMID 29486283]; EIF2S1 [PMID 29486283]; EPAS1 [PMID 16510872, 25805230]; FGF1 [PMID 34480604]; FGF2 [PMID 34480604, 37664457]; FGF9 [PMID 34480604]; HBEGF [PMID 19919524]; HGF [PMID 34480604]; HIF1A [PMID 25805230]; HOTAIR [PMID 25447409]; INHBA [PMID 34480604]; INS [PMID 28628672]; MALAT1 [PMID 26735578]; MIR148A [PMID 32268151]; MIR155 [PMID 29240254]; MSI1 [PMID 29486283]; NEAT1 [PMID 30291867]; NR1H2; PTGS2 [PMID 29396848].
POU5F1 has its expression controlled by QKI [PMID 29240254]; SFRP2 [PMID 20069066]; SNAI1 [PMID 23219715]; SOX2 [PMID 29396848]; SUMO1; WNT3A [PMID 34480604]; WWTR1 [PMID 33539684].
POU5F1 has its state changed by ADIPOQ [PMID 19081562, 22132214, 27551335]; AKR1C3 [PMID 19010312, 20036328, 22132214, 27551335]; BMP15 [PMID 22132214, 22366471, 27551335]; BMP2 [PMID 22132214, 23313114, 27551335]; CGA [PMID 19501113, 20378682, 22132214, 22451503, 27551335]; CGB3 [PMID 8263139, 18191855, 19368227, 20130263, 22132214, 22429990 and 3 more]; CGB5 [PMID 8263139, 18191855, 19368227, 20130263, 22132214, 22429990 and 3 more]; CGB8 [PMID 8263139, 18191855, 19368227, 20130263, 22132214, 22429990 and 3 more]; COMT [PMID 15288375, 22132214, 27551335]; CYP19A1 [PMID 9435150, 16024248, 16030167, 16054388, 16569475, 21259292 and 5 more]; CYP1A1 [PMID 22132214, 27551335, 31374317]; CYP2C19 [PMID 9714305, 22132214, 27551335]; ESR1 [PMID 16061840, 22132214, 27551335]; ESRRA [PMID 20351196, 22132214, 27551335]; FGF8 [PMID 22132214, 27551335]; FGF9 [PMID 22132214, 22798350, 27551335]; FSHB [PMID 8263139, 17028438, 18535249, 19081562, 19501113, 22067323 and 13 more]; GDF9 [PMID 22132214, 22366471, 27551335]; HSD17B1 [PMID 16054388, 18855374, 22132214, 27551335]; HSD17B12 [PMID 16166196, 17280614, 17641292, 22132214, 27551335]; HSD17B2 [PMID 16054388, 22132214, 27551335]; HSD17B4 [PMID 16054388, 22132214, 27551335]; HSD17B7 [PMID 16054388, 22132214, 27551335]; IGF1 [PMID 17656051, 19081562, 21239528, 21315524, 22132214, 22798350 and 3 more]; IGF2 [PMID 22132214, 24055520, 27551335].
POU5F1 has its state changed by LHB [PMID 8263139, 19394185, 22132214, 23433069, 27551335]; NAMPT [PMID 22132214, 23315983, 27551335]; PRL [PMID 2943108, 12650681, 22132214, 27551335]; SLC19A3 [PMID 22132214, 26528626]; SLC22A1 [PMID 22132214, 25106415]; SLC22A2 [PMID 19740083, 22132214, 24001450, 32305507]; SLC22A3 [PMID 21697722, 22132214, 23562376]; SLC47A1 [PMID 19172157, 22132214, 22419765, 24001450, 27871888]; SLC47A2 [PMID 22132214, 22419765, 24001450, 27871888]; SULT1E1 [PMID 22132214, 27551335]; TGFB1 [PMID 18635743, 22132214, 27551335]; TNF [PMID 16030167, 22132214, 27551335].
POU5F1 is affected by (20S)-ginsenoside Rg3 [PMID 31916386]; 1-methyltryptophan [PMID 35687267]; 17beta-estradiol [PMID 17404688, 20615461, 22132214, 23391485, 27551335, 33047385]; 2,3,7,8-tetrachlorodibenzodioxine [PMID 22132214]; 2,4-di-tert-butylphenol [PMID 36682590]; 3-isobutyl-1-methyl-7H-xanthine [PMID 28628672]; 4,4'-sulfonyldiphenol [PMID 28628672, 36565802, 37834465]; 5-aza-2'-deoxycytidine; 5-fluorouracil [PMID 24737281]; 6-bromoindirubin-3'-oxime [PMID 37116855]; Antrocin [PMID 36565974]; Arg-Gly-Asp [PMID 37027338]; Arsenic [PMID 25304211, 33047385]; Arsenic Trioxide [PMID 29396848, 29486283, 29767511, 33634982]; CHIR 99021 [PMID 31711903, 34480604, 36682590]; DDT [PMID 32949729]; GW 3965 [PMID 31932555]; GW 4064 [PMID 31932555]; Glucose [PMID 33992720]; Indeno[1,2,3-cd]pyrene [PMID 35687267]; L-ascorbic acid [PMID 21166886, 24497960, 34480604]; L-ascorbic acid 2-phosphate [PMID 34480604]; N-acetyl-L-cysteine [PMID 26206603, 32745510]; N-benzyloxycarbonyl-L-leucyl-L-leucyl-L-leucinal [PMID 24497960]; Nicotine [PMID 15612475, 15749260, 23219715].
POU5F1 is affected by Octicizer [PMID 37027338]; Resveratrol [PMID 21304978, 22692956, 23557933, 24305840]; SB 203580 [PMID 24607276]; SR9243 [PMID 31932555]; SU6656 [PMID 23527294]; U0126 [PMID 35687267]; Verapamil [PMID 35063459]; XAV939 [PMID 34480604, 37116855]; afatinib [PMID 28787001]; all-trans-retinoic acid [PMID 16168501, 16415856, 16448226, 16574651, 16845368, 17138961 and 7 more]; apigenin [PMID 22906706]; aristolochic acid A [PMID 33212167]; arotinoid acid [PMID 34480604]; arsenite(3-) [PMID 22447124]; aspartame [PMID 33992720]; atrazine [PMID 34146662]; belinostat [PMID 26272509]; benzo[a]pyrene [PMID 27901495]; bis(2-ethylhexyl) phthalate [PMID 31163220, 32949729]; bisphenol A [PMID 23391485, 23719110, 24090592, 27551335, 28628672, 31288075 and 3 more]; bucladesine [PMID 31400064]; butanal [PMID 26079696]; carbamazepine [PMID 37505509]; carbaryl [PMID 32949729]; casticin [PMID 32268151].
POU5F1 is affected by chlordecone [PMID 22906706]; chlorpromazine [PMID 30703373]; ciprofloxacin [PMID 26947806]; cisplatin [PMID 20074550, 20705681, 21342274, 21618587, 33545341, 33969609]; cobalt atom [PMID 24497960]; cordycepin [PMID 36881089]; cortisol [PMID 34480604]; curcumin [PMID 33539684]; cycloheximide [PMID 24497960]; decabromodiphenyl ether [PMID 26206603]; desferrioxamine B [PMID 22447124]; dexamethasone [PMID 28628672]; dieldrin [PMID 32949729]; diethyl maleate [PMID 33545341]; dimethyl sulfoxide [PMID 24834073]; dioxygen [PMID 23725749]; entinostat [PMID 26272509]; ethanol [PMID 19919524, 23378141, 29769550]; etoposide [PMID 33969609]; eugenol [PMID 31926151]; fulvestrant [PMID 22132214]; gemcitabine [PMID 35063459]; heptachlor [PMID 32949729]; hexachlorophene [PMID 32949729]; hydrogen peroxide [PMID 20044591].
POU5F1 is affected by hydrogen sulfide [PMID 33180827]; ibuprofen [PMID 29665328]; indometacin [PMID 28628672]; iron dichloride [PMID 35984750]; isoorientin [PMID 34019859]; ivermectin [PMID 29257278]; kaempferol [PMID 22906706, 35063459]; lamotrigine [PMID 37505509]; lead(0) [PMID 25193092]; leflunomide [PMID 28988120]; lithium chloride [PMID 20069066, 20074550, 37551626]; melatonin [PMID 27551335]; metformin [PMID 22132214]; methylmercury chloride [PMID 22555245, 28001369, 34328791]; methylmercury compound [PMID 31400064]; methylparaben [PMID 27581495]; nickel dichloride [PMID 24497960, 26962057]; niclosamide [PMID 23333246]; nocodazole [PMID 21559451]; paclitaxel [PMID 20705681]; panobinostat [PMID 26272509]; paracetamol [PMID 17585979, 29067470]; paraquat [PMID 30698896, 31400064]; perfluorooctane-1-sulfonic acid [PMID 37834465]; perfluorooctanoic acid [PMID 37834465].
POU5F1 is affected by phenol red [PMID 22132214]; poly(I:C) [PMID 29486283]; proanthocyanidin [PMID 37551626]; progesterone [PMID 17404688]; quercetin [PMID 22422628]; quinpirole [PMID 27920206]; rotenone [PMID 32949729]; sepantronium [PMID 28787001]; silicon dioxide [PMID 25895662]; sirtinol [PMID 36881089]; sodium arsenite [PMID 19615344, 20056578, 23052196, 26735578, 28370166, 29240254 and 1 more]; tamoxifen [PMID 22906706]; testosterone [PMID 34719554]; thymoquinone [PMID 31298468]; trametinib [PMID 37116855]; trichostatin A [PMID 18440631, 22723015, 26272509]; tris(2-butoxyethyl) phosphate [PMID 29024780]; valproic acid [PMID 22723015, 23527032, 26272509, 27237783, 29775723, 32949729 and 2 more].
POU5F1 is in a complex with BRD4; ESR1.